Pathway figure: G-protein coupled receptor 34 regulates the proliferation and growth of LS174T cells through differential expression of PI3K subunits and PTEN
Paper: G-protein coupled receptor 34 regulates the proliferation and growth of LS174T cells through differential expression of PI3K subunits and PTEN. Bo Zuo, et al. Mol Biol Rep. 2022;49(4):2629-2639. PMC8924081, F4
Candidate Homo sapiens genes, from OCR of the figure and alias matching: SRC, GPR34, PDK1, PTEN
Candidate Mus musculus genes, from OCR of the figure and alias matching: Src, ras, Gpr34, Pdk1, Pten

Caption: GPR34 signal transduction. GPR34 is a G-protein coupled receptor that activates classical signaling cascades downstream this G-protein family. This includes activation of GPR34/PI3K/ERK and R34/PI3K/PDK1/AKT pathway, which is critical for cell proliferation
